Pathway: L-leucine biosynthesis
Organism: Rhizobium rhizogenes (strain K84 / ATCC BAA-868) (Agrobacterium radiobacter)

Class: Amino-acid biosynthesis

Sub-pathway: L-leucine from 3-methyl-2-oxobutanoate
Step 2 of 4: 3-isopropylmalate dehydratase large subunit, gene leuC (Arad_4434), UniProt B9JCN5, EC 4.2.1.33
  (2R,3S)-3-isopropylmalate = (2S)-2-isopropylmalate [RHEA:32287]
  Cofactors: [4Fe-4S] cluster
  Evidence for the pathway: by sequence model
Step 2 of 4: 3-isopropylmalate dehydratase small subunit, gene leuD (Arad_4906), UniProt B9JET5, EC 4.2.1.33
  (2R,3S)-3-isopropylmalate = (2S)-2-isopropylmalate [RHEA:32287]
  Function: Catalyzes the isomerization between 2-isopropylmalate and 3-isopropylmalate, via the formation of 2-isopropylmaleate.
  Evidence for the pathway: by sequence model
